Reaction: NADH + L-2-Amino-3-oxobutanoate methyl ester = Dl-threonine methyl ester + NAD(+)
Not balanced or not checked.
Compounds:
- NADH (MNXM10; chebi:57945), C21H27N7O14P2, charge -2, SMILES NC(=O)C1=CN([C@@H]2O[C@H](COP(=O)([O-])OP(=O)([O-])OC[C@H]3O[C@@H](N4C=NC5=C4N=CN=C5N)[C@H](O)[C@@H]3O)[C@@H](O)[C@H]2O)C=CC1
- L-2-Amino-3-oxobutanoate methyl ester (MNXM168060; sabiorkM:21322)
- Dl-threonine methyl ester (MNXM168192; chebi:184044), C5H11NO3, charge 0, SMILES COC(=O)C(N)C(C)O
- NAD(+) (MNXM8; chebi:57540), C21H26N7O14P2, charge -1, SMILES NC(=O)C1=CC=C[N+]([C@@H]2O[C@H](COP(=O)([O-])OP(=O)([O-])OC[C@H]3O[C@@H](N4C=NC5=C4N=CN=C5N)[C@H](O)[C@@H]3O)[C@@H](O)[C@H]2O)=C1

The same reaction in each source database:
- SABIO-RK: NAD+ + L-Threonine methyl ester = NADH + H+ + L-2-Amino-3-oxobutanoate methyl ester

Names: L-threonine 3-dehydrogenase
EC numbers: 1.1.1.103 (L-threonine 3-dehydrogenase)
Source identifiers: SABIO-RK 7231
MetaNetX MNXR133303
